MNXR114662: reaction in the MetaNetX namespace

Reaction: 3,4-Dihydro-7-methoxy-2-methylene-3-oxo-2H-1,4-benzoxazine-5-carbonyl-CoA (MNXM36041) = 3,4-dihydro-7-methoxy-2-methylene-3-oxo-2H-1,4-benzoxazine-5-carboxylic acid (MNXM36042)
Not balanced or not checked.
Compounds:
- 3,4-Dihydro-7-methoxy-2-methylene-3-oxo-2H-1,4-benzoxazine-5-carbonyl-CoA (MNXM36041; keggC:C11448), C32H43N8O20P3S, charge 0, SMILES C=C1OC2=C(NC1=O)C(C(=O)SCCNC(=O)CCNC(=O)[C@H](O)C(C)(C)COP(=O)(O)OP(=O)(O)OC[C@H]1O[C@@H](N3C=NC4=C3N=CN=C4N)[C@H](O)[C@@H]1OP(=O)(O)O)=CC(OC)=C2
- 3,4-dihydro-7-methoxy-2-methylene-3-oxo-2H-1,4-benzoxazine-5-carboxylic acid (MNXM36042; chebi:1374), C11H9NO5, charge 0, SMILES C=C1OC2=CC(OC)=CC(C(=O)O)=C2NC1=O

The same reaction in each source database:
- KEGG R11365: 3,4-Dihydro-7-methoxy-2-methylene-3-oxo-2H-1,4-benzoxazine-5-carboxylic acid <=> 3,4-Dihydro-7-methoxy-2-methylene-3-oxo-2H-1,4-benzoxazine-5-carbonyl-CoA
